References for The Mitoguardin (MIGA) Family (TC 8.A.167)
=========================================================

Haeussler, S., A. Yeroslaviz, S.G. Rolland, S. Luehr, E.J. Lambie, and B. Conradt. (2021). Genome-wide RNAi screen for regulators of UPRmt in Caenorhabditis elegans mutants with defects in mitochondrial fusion. G3 (Bethesda). [Epub: Ahead of Print]
Zhang, Y., X. Liu, J. Bai, X. Tian, X. Zhao, W. Liu, X. Duan, W. Shang, H.Y. Fan, and C. Tong. (2016). Mitoguardin Regulates Mitochondrial Fusion through MitoPLD and Is Required for Neuron.al Homeostasis. Mol. Cell 61: 111-124.